Hoxb7: innate immunity interactions
Curated in InnateDB. Organism: Mus musculus.

- Phc2 physically associates with Hoxb7 enhancer (physical association; Hoxb7 DNA). chromatin immunoprecipitation assay, embryo, PMID 16024804